A compound

## Properties
Formula: C3H5O7P
Exact mass: 183.9773
Mol weight: 184.04

## Reactions
3-Phospho-D-glycerate + NAD+ <=> this compound + NADH + H+ (R01513, EC 1.1.1.95)
O-Phospho-L-serine + 2-Oxoglutarate <=> this compound + L-Glutamate (R04173, EC 2.6.1.52)

## Pathways
Glycine, serine and threonine metabolism (map00260)
Cysteine and methionine metabolism (map00270)
Methane metabolism (map00680)
Metabolic pathways (map01100)
Biosynthesis of secondary metabolites (map01110)
Microbial metabolism in diverse environments (map01120)
Carbon metabolism (map01200)
Biosynthesis of amino acids (map01230)

## Modules
Serine biosynthesis, glycerate-3P => serine (M00020)

The compound described above: 3-Phosphonooxypyruvate
KEGG compound C03232
Also called: 3-Phosphonooxypyruvic acid; 3-Phosphohydroxypyruvate; 3-Phosphohydroxypyruvic acid; 3-Phosphooxypyruvate

## Cross-references
CAS: 3913-50-6
PubChem: 6103
ChEBI: 18110 30933
KNApSAcK: C00019657
PDB-CCD: HPV[PDBj]
J-GLOBAL: J2.180.747H
